Pathway: IMP biosynthesis via de novo pathway
Organism: Salmonella arizonae (strain ATCC BAA-731 / CDC346-86 / RSK2980)

Class: Purine metabolism

Sub-pathway: 5-amino-1-(5-phospho-D-ribosyl)imidazole-4-carboxamide from 5-amino-1-(5-phospho-D-ribosyl)imidazole-4-carboxylate
Step 1 of 2: Phosphoribosylaminoimidazole-succinocarboxamide synthase, gene purC (SARI_00395), UniProt A9MHQ4, EC 6.3.2.6
  5-amino-1-(5-phospho-D-ribosyl)imidazole-4-carboxylate + L-aspartate + ATP = (2S)-2-[5-amino-1-(5-phospho-beta-D-ribosyl)imidazole-4-carboxamido]succinate + ADP + phosphate + 2 H(+) [RHEA:22628]
  Evidence for the pathway: by sequence model

Sub-pathway: 5-formamido-1-(5-phospho-D-ribosyl)imidazole-4-carboxamide from 5-amino-1-(5-phospho-D-ribosyl)imidazole-4-carboxamide (10-formyl THF route)
Step 1 of 1: Bifunctional purine biosynthesis protein PurH, gene purH (SARI_03481), UniProt A9MHC3, EC 2.1.2.3, 3.5.4.10
  (6R)-10-formyltetrahydrofolate + 5-amino-1-(5-phospho-beta-D-ribosyl)imidazole-4-carboxamide = 5-formamido-1-(5-phospho-D-ribosyl)imidazole-4-carboxamide + (6S)-5,6,7,8-tetrahydrofolate [RHEA:22192]
  IMP + H2O = 5-formamido-1-(5-phospho-D-ribosyl)imidazole-4-carboxamide [RHEA:18445]
  Evidence for the pathway: by sequence model

Sub-pathway: IMP from 5-formamido-1-(5-phospho-D-ribosyl)imidazole-4-carboxamide
Step 1 of 1: Bifunctional purine biosynthesis protein PurH, gene purH (SARI_03481), UniProt A9MHC3, EC 2.1.2.3, 3.5.4.10
  (6R)-10-formyltetrahydrofolate + 5-amino-1-(5-phospho-beta-D-ribosyl)imidazole-4-carboxamide = 5-formamido-1-(5-phospho-D-ribosyl)imidazole-4-carboxamide + (6S)-5,6,7,8-tetrahydrofolate [RHEA:22192]
  IMP + H2O = 5-formamido-1-(5-phospho-D-ribosyl)imidazole-4-carboxamide [RHEA:18445]
  Evidence for the pathway: by sequence model

Sub-pathway: N(2)-formyl-N(1)-(5-phospho-D-ribosyl)glycinamide from N(1)-(5-phospho-D-ribosyl)glycinamide (formate route)
Step 1 of 1: Formate-dependent phosphoribosylglycinamide formyltransferase, gene purT (SARI_01063), UniProt A9MNE8, EC 6.3.1.21
  N(1)-(5-phospho-beta-D-ribosyl)glycinamide + formate + ATP => N(2)-formyl-N(1)-(5-phospho-beta-D-ribosyl)glycinamide + ADP + phosphate + H(+) [RHEA:24829]
  Function: Involved in the de novo purine biosynthesis. Catalyzes the transfer of formate to 5-phospho-ribosyl-glycinamide (GAR), producing 5-phospho-ribosyl-N-formylglycinamide (FGAR). Formate is provided by PurU via hydrolysis of 10-formyl-tetrahydrofolate.
  Evidence for the pathway: by sequence model
